# yoaR to yozT operon

Organism: Bacillus subtilis 168
Source: SubtiWiki

Genes in order:
1. yoaR (BSU_18720): unknown
2. yozF (BSU_18710): unknown
3. yozT (BSU_18709): unknown

Sigma factor: sigG
